Compound: Cassaidine
KEGG compound C08669

Properties:
- Formula: C24H41NO4
- Exact mass: 407.3036
- Mol weight: 407.59

Classification:
- Phytochemical compounds > Alkaloids > Alkaloids derived by amination reactions > Terpenoid alkaloids

Cross-references:
- CAS: 26296-41-3
- PubChem: 10862
- KNApSAcK: C00001625
- NIKKAJI: J16.935H
